Increased LMNA Mutation leads to Structural changes in lamin A/C
Key event relationship 3398, AOP-Wiki
Upstream event: Increased LMNA Mutation
Downstream event: Structural changes in lamin A/C

Part of:
- Increased LMNA gene mutation leading to heart failure (AOP 550)